# Zeteletinib (USAN)
KEGG drug D12330

## Properties
* Formula: C25H23F3N4O4
* Exact mass: 500.1671
* Mol weight: 500.47

## Efficacy
* Antineoplastic, Tyrosine kinase inhibitor

## Targets
* RET

## Pathways of the targets
* Pathways in cancer (hsa05200)

## Interactions
* DDI search

## Class
* Antineoplastic
* DG01918  Tyrosine kinase inhibitor

## Classification
* Drug groups > Antineoplastic > DG01918  Tyrosine kinase inhibitor > DG03221  Zeteletinib
* Target-based classification of drugs > Protein kinases > Receptor tyrosine kinases (RTK) > RET family > RET

## Comment
* Treatment of cancer
* Chemical structure group: DG03221

## Cross-references
* CAS: 2216753-97-6
* PubChem: 497620743
